LINC02203 (Homo sapiens): relations recorded in Comparative Toxicogenomics Database

LINC02203 is affected by valproic acid [PMID 29154799].